# San'oshashinto
KEGG drug D06967
Also called: San'osan

Properties
  Component: Rhubarb, Scutellaria root, Coptis rhizome

Efficacy
  Antihypertensive, Emmenagogue, Hemorrhoid, Hemostatic, Laxative

Classification
  Therapeutic category of drugs in Japan > 5  Crude drugs and Chinese medicine formulations > 52  Traditional Chinese medicines > 520  Traditional Chinese medicines > 5200  Traditional Chinese medicines
  Classification of Japanese OTC drugs > Kampo preparations > 78 Kampo formulas (210 formulas)
  Risk category of Japanese OTC drugs > Second-class OTC drugs > TCM formulas > San'osan
  Risk category of Japanese OTC drugs > Second-class OTC drugs > TCM formulas > San'oshashinto
  Traditional Chinese Medicine in Japan > Formulas > Purgative formulas > Purgative formulas
  Traditional Chinese Medicine in Japan > Formulas > Formulas for clearing heat > Formulas for clearing heat
  Traditional Chinese Medicine in Japan > Formulas > Formulas for Qi > Sedative formulas

Comment
  Therapeutic category: 5200
  Product: D06967<JP>

Cross-references
  PubChem: 51091309
